npr1a (ZFIN:ZDB-GENE-060503-539)
Organism: Danio rerio
Type: Gene Ontology causal activity model

Annotated activities:
- npr1a acts causally upstream of or within cardiac muscle cell proliferation [PMID 24353062]